m-Cresotic acid (cpd09806) in ModelSEED biochemistry

formula C8H7O3, charge -1, mass 151.0; SMILES Cc1ccc(C(=O)[O-])c(O)c1; InChIKey NJESAXZANHETJV-UHFFFAOYSA-M

Synonyms: 2-Hydroxy-4-methylbenzoic acid; 4-Methylsalicylate; 4-methylsalicylate

KEGG C14103; MetaCyc CPD-10575

Formed in:
- cis-1,2-Dihydroxy-1,2-dihydro-7-methylnaphthalene => m-Cresotic acid (rxn04747)
Consumed in:
- NADH + O2 + 2 H+ + m-Cresotic acid => H2O + NAD + CO2 + 4-Methylcatechol (rxn04748, EC 1.14.13.1)